ECM7 (SGD:S000004435)
Organism: Saccharomyces cerevisiae S288C
Type: Gene Ontology causal activity model

Annotated activities:
- ECM7 has no recorded molecular function [no data found: GO_REF:0000015]
- ECM7 acts in calcium ion transport [mutant phenotype: PMID 21252230]
Other statements:
- ECM7 (located in fungal-type vacuole) [high throughput direct assay: PMID 26928762]